Relations of Homo sapiens MIR665 in Comparative Toxicogenomics Database, through Pathway Commons

MIR665 is affected by Radon [PMID 23294299]; benzo[a]pyrene [PMID 27901495]; decabromodiphenyl ether [PMID 34166751]; sodium fluoride [PMID 26339601].